A KEGG BRITE hierarchy (part 3 of 34)

## 1. Oxidoreductase reactions
      R03847 Corticosterone + NAD+  11-Dehydrocorticosterone + NADH + H+
      R03879 UDP-L-rhamnose + NADP+  UDP-4-dehydro-6-deoxy-D-glucose + NADPH + H+
      R04330 Androstan-3alpha,17beta-diol + NAD+  Dihydrotestosterone + NADH + H+
      R04375 2-Dehydro-3-deoxy-D-xylonate + NAD+  5-Hydroxy-2,4-dioxopentanoate + NADH
      R04533 (3R)-3-Hydroxybutanoyl-[acyl-carrier protein] + NADP+  Acetoacetyl-[acp] + NADPH + H+
      R04534 (3R)-3-Hydroxydecanoyl-[acyl-carrier protein] + NADP+  3-Oxodecanoyl-[acp] + NADPH
      R04536 (3R)-3-Hydroxyoctanoyl-[acyl-carrier protein] + NADP+  3-Oxooctanoyl-[acp] + NADPH + H+
      R04543 (3R)-3-Hydroxypalmitoyl-[acyl-carrier protein] + NADP+  3-Oxohexadecanoyl-[acp] + NADPH + H+
      R04566 (3R)-3-Hydroxytetradecanoyl-[acyl-carrier protein] + NADP+  3-Oxotetradecanoyl-[acp] + NADPH + H+
      R04810 (24R,25R)-3alpha,7alpha,24-Trihydroxy-5beta-cholestanoyl-CoA + NAD+  3alpha,7alpha-Dihydroxy-5beta-24-oxocholestanoyl-CoA + NADH + H+
      R04812 (24R,25R)-3alpha,7alpha,12alpha,24-Tetrahydroxy-5beta-cholestanoyl-CoA + NAD+  3alpha,7alpha,12alpha-Trihydroxy-5beta-24-oxocholestanoyl-CoA + NADH + H+
      R04919 3-Hydroxypropionyl-CoA + NADP+  3-Oxopropionyl-CoA + NADPH + H+
      R04953 (3R)-3-Hydroxyhexanoyl-[acyl-carrier protein] + NADP+  3-Oxohexanoyl-[acp] + NADPH + H+
      R04964 (3R)-3-Hydroxydodecanoyl-[acyl-carrier protein] + NADP+  3-Oxododecanoyl-[acp] + NADPH + H+
      R05351 Ethylene oxide + CoA + NAD+  Acetyl-CoA + NADH + H+
      R05582 2-Hydroxycyclohexane-1-carbonyl-CoA + NAD+  2-Oxocyclohexane-1-carbonyl-CoA + NADH + H+
      R06436 dTDP-3-methyl-4-oxo-2,6-dideoxy-L-allose + NADPH + H+  dTDP-L-mycarose + NADP+
      R06594 UDP-glucose + NAD+  UDP-3-ketoglucose + NADH + H+
      R06642 18-Carbamoyl-3,5,7,9,11,13,15,17-octaoxooctadecanoyl-[acp] + NADPH + H+  C-9 Reduced nonaketamide + NADP+
      R06891 1-(4'-Hydroxyphenyl)ethanol + NAD+  4'-Hydroxyacetophenone + NADH + H+
      R06894 UDP-N-acetyl-D-galactosamine + 2 NAD+ + H2O  UDP-N-acetyl-D-galactosaminuronic acid + 2 NADH + 2 H+
      R07058 13(S)-HODE + NAD+  13-OxoODE + NADH + H+
      R07676 L-Galactonate + NADP+  D-Galacturonate + NADPH + H+
      R07936 (3R,6Z,9Z,12Z,15Z,18Z,21Z)-3-Hydroxytetracosahexaenoyl-CoA + NAD+  (6Z,9Z,12Z,15Z,18Z,21Z)-3-Oxotetracosahexaenoyl-CoA + NADH + H+
      R07952 (3R,6Z,9Z,12Z,15Z,18Z)-3-Hydroxytetracosapentaenoyl-CoA + NAD+  (6Z,9Z,12Z,15Z,18Z)-3-Oxotetracosapentaenoyl-CoA + NADH + H+
      R08140 3-Dehydroecdysone + NADH + H+  3-Epiecdysone + NAD+
      R08141 3-Dehydroecdysone + NADH + H+  Ecdysone + NAD+
      R08214 (-)-threo-Iso(homo)2-citrate + NAD+  2-Oxopimelate + CO2 + NADH + H+
      R08215 (-)-threo-Iso(homo)3-citrate + NAD+  2-Oxosuberate + CO2 + NADH + H+
      R08379 Retinol + NADP+  Retinal + NADPH + H+
      R08380 11-cis-Retinol + NADP+  11-cis-Retinal + NADPH + H+
      R08383 9-cis-Retinol + NADP+  9-cis-Retinal + NADPH + H+
      R08442 N-Demethylnarwedine + NADPH  Norgalanthamine + NADP+
      R08621 3-(2'-Methylthio)ethylmalic acid + NAD+  2-Oxo-5-methylthiopentanoic acid + CO2 + NADH + H+
      R08625 3-(3'-Methylthio)propylmalic acid + NAD+  2-Oxo-6-methylthiohexanoic acid + CO2 + NADH + H+
      R08629 3-(4'-Methylthio)butylmalic acid + NAD+  2-Oxo-7-methylthioheptanoic acid + CO2 + NADH + H+
      R08636 3-(5'-Methylthio)pentylmalic acid + NAD+  2-Oxo-8-methylthiooctanoic acid + CO2 + NADH + H+
      R08642 3-(6'-Methylthio)hexylmalic acid + NAD+  2-Oxo-9-methylthiononanoic acid + CO2 + NADH + H+
      R08646 3-(7'-Methylthio)heptylmalic acid + NAD+  2-Oxo-10-methylthiodecanoic acid + CO2 + NADH + H+
      R08682 3-Alkylmalic acid  Aliphatic oxo acid + CO2
      R08704 UDP-4-dehydro-6-deoxy-D-glucose  UDP-4-keto-rhamnose
      R08705 UDP-4-keto-rhamnose + NADPH + H+  UDP-L-rhamnose + NADP+
      R08709 CDP-4-dehydro-3,6-dideoxy-D-glucose epimer + NADH + H+  CDP-ascarylose + NAD+
      R08710 CDP-4-dehydro-3,6-dideoxy-D-glucose epimer + NADPH + H+  CDP-ascarylose + NADP+
      R08935 dTDP-L-rhamnose + NADP+  dTDP-4-oxo-6-deoxy-D-glucose + NADPH + H+
      R09236 2-Hydroxy-5-methylquinone + NADH + H+  2,4,5-Trihydroxytoluene + NAD+
      R09262 7,9,12-Octaketide intermediate 1 + NADPH + H+  7,9,12-Octaketide intermediate 2 + NADP+
      R09263 7,9,12-Decaketide intermediate 1 + NADPH + H+  7,9,12-Decaketide intermediate 2 + NADP+
      R09264 7,9,12-Decaketide intermediate 4 + NADPH + H+  7,9,12-Decaketide intermediate 5 + NADP+
      R09281 4-Hydroxybutanoic acid + NADP+  Succinate semialdehyde + H+ + NADPH
      R09289 3-Hydroxypropanoate + NADP+  3-Oxopropanoate + NADPH + H+
      R09306 Octaketide bicyclic intermediate + NADPH + H+  (S)-Chiral alcohol + NADP+
      R09309 Octaketide bicyclic intermediate + NADPH + H+  (R)-Chiral alcohol + NADP+
      R09329 Nogalaviketone + NADPH + H+  Nogalavinone + NADP+
      R09954 scyllo-Inositol + NADP+  2,4,6/3,5-Pentahydroxycyclohexanone + NADPH + H+
      R10125 beta-Citronellol + NAD+  (R)-(+)-Citronellal + NADH + H+
      R10126 (-)-Citronellol + NAD+  (S)-(-)-Citronellal + NADH + H+
      R10217 Furfural + NADH + H+  Furfuryl alcohol + NAD+
      R10218 5-Hydroxymethyl-2-furaldehyde + NADH + H+  5-Hydroxymethylfurfuryl alcohol + NAD+
      R10459 dTDP-4-oxo-5-C-methyl-L-rhamnose + NADH + H+  dTDP-5-dimethyl-L-lyxose + NAD+
      R10502 3-Benzylmalic acid + NAD+  2-Oxo-4-phenylbutyric acid + CO2 + NADH + H+
      R10504 meso-2,3-Butanediol + NAD+  (S)-Acetoin + NADH + H+
      R10505 meso-2,3-Butanediol + NAD+  (R)-Acetoin + NADH + H+
      R10565 L-Galactonate + NAD+  D-Galacturonate + NADH + H+
      R10703 Propan-2-ol + NAD+  Acetone + NADH + H+
      R10718 Methylglyoxal + NADH + H+  Hydroxyacetone + NAD+
      R10981 5-Hydroxypentanoate + NAD+  5-Oxopentanoate + NADH + H+
      R11051 dTDP-3,4-dioxo-2,6-dideoxy-D-glucose + NADPH + H+  dTDP-4-oxo-2,6-dideoxy-D-allose + NADP+
      R11243 5-epi-Valiolone 7-phosphate + NADH + H+  5-epi-Valiolol 7-phosphate + NAD+
      R11265 Ribostamycin + NAD+  3''-Oxoribostamycin + NADH + H+
      R11266 3''-Oxoribostamycin + NADPH + H+  Xylostasin + NADP+
      R11276 4'-Oxolividamine + NADPH + H+  Lividamine + NADP+
      R11277 4'-Oxonebramine + NADPH + H+  Nebramine + NADP+
      R11290 Gentamicin A2 + NAD+  3''-Oxogentamicin A2 + NADH + H+
      R11471 dTDP-glucose + 2 NAD+ + H2O  dTDP-D-glucuronate + 2 NADH + 2 H+
      R11472 dTDP-D-glucuronate + NAD+  dTDP-4-oxo-alpha-D-xylose + CO2 + NADH + H+
      R11474 dTDP-4-oxo-2-deoxy-alpha-D-pentos-2-ene + NADPH + H+  dTDP-4-oxo-2-deoxy-beta-L-xylose + NADP+
      R11770 2,4,6/3,5-Pentahydroxycyclohexanone + NAD+  3-Dehydro-scyllo-inosose + NADH + H+
      R12156 L-Galactose + NADP+  L-Galactono-1,5-lactone + NADPH + H+
      R12556 UDP-2-acetamido-4-dehydro-2,6-dideoxyglucose + NADPH + H+  UDP-2-acetamido-2,6-dideoxy-alpha-D-glucose + NADP+
      R12604 UDP-2-acetamido-2,6-dideoxy-beta-L-lyxo-4-hexulose + NADPH + H+  UDP-2-acetamido-2,6-dideoxy-beta-L-mannose + NADP+
      R13039 Androstan-3alpha,17beta-diol + NAD+  Androsterone + NADH + H+
      R13040 5(S)-HETE + NADP+  5-OxoETE + NADPH + H+
      R13056 (S)-Dihydrodaidzein + NADPH + H+  (3S,4R)-Tetrahydrodaidzein + NADP+
      R13259 Long-chain (3R)-3-hydroxyacyl-[acyl-carrier protein] + NADP+  Long-chain 3-oxoacyl-[acyl-carrier protein] + NADPH + H+
      R13263 Very-long-chain (3R)-3-hydroxyacyl-[acyl-carrier protein] + NADP+  Very-long-chain 3-oxoacyl-[acyl-carrier protein] + NADPH + H+
      R13267 Ultra-long-chain mono-unsaturated (3R)-3-hydroxyacyl-[acyl-carrier protein] + NADP+  Ultra-long-chain mono-unsaturated 3-oxo-fatty acyl-[acyl-carrier protein] + NADPH + H+
      R13271 Ultra-long-chain di-unsaturated (3R)-3-hydroxyacyl-[acyl-carrier protein] + NADP+  Ultra-long-chain di-unsaturated 3-oxo-fatty acyl-[acyl-carrier protein] + NADPH + H+
      R13446 (2R)-2-Hydroxy-4-(methylsulfanyl)butanoate + NADP+  4-Methylthio-2-oxobutanoic acid + NADPH + H+
      R13466 24-Hydroxy-3-oxocholest-4-en-26-oyl-CoA + NAD+  3,24-Dioxocholest-4-en-26-oyl-CoA + NADH + H+
      R13470 (22S)-Hydroxy-3-oxochol-4-en-24-oyl-CoA + NAD+  3,22-Dioxochol-4-en-24-oyl-CoA + NADH + H+
      R13571 3-Oxopropane-1-sulfonate + NADH + H+  3-Hydroxypropane-1-sulfonate + NAD+
      R13574 (2S)-2,3-Dihydroxypropane-1-sulfonate + NADP+  2-Oxo-3-hydroxypropane-1-sulfonate + NADPH + H+
      R13575 2-Oxo-3-hydroxypropane-1-sulfonate + NADH + H+  (R)-2,3-Dihydroxypropane-1-sulfonate + NAD+
  1.1.2 With a cytochrome as acceptor
    1.1.2.2
      R00865 Mannitol + 2 Ferricytochrome c  D-Fructose + 2 Ferrocytochrome c + 2 H+
      R01892 Ribitol + 2 Ferricytochrome c  D-Ribulose + 2 Ferrocytochrome c + 2 H+
    1.1.2.3
      R00196 (S)-Lactate + 2 Ferricytochrome c  Pyruvate + 2 Ferrocytochrome c + 2 H+
    1.1.2.4
      R00197 (R)-Lactate + 2 Ferricytochrome c  Pyruvate + 2 Ferrocytochrome c + 2 H+
    1.1.2.5
      R00198 (R)-Lactate + 2 Ferricytochrome c-553  Pyruvate + 2 Ferrocytochrome c-553 + 2 H+
    1.1.2.6
      R03136 Polyvinyl alcohol + Ferricytochrome c  Oxidized polyvinyl alcohol + Ferrocytochrome c + H+
    1.1.2.7
      R10713 Primary alcohol + 2 Ferricytochrome cL  Aldehyde + 2 Ferrocytochrome cL + 2 H+
      R01146 Methanol + 2 Ferricytochrome cL  Formaldehyde + 2 Ferrocytochrome cL + 2 H+
      R09127 Ethanol + 2 Ferricytochrome cL  Acetaldehyde + 2 Ferrocytochrome cL + 2 H+
      R09128 2-Chloroethanol + 2 Ferricytochrome cL  Chloroacetaldehyde + 2 Ferrocytochrome cL + 2 H+
    1.1.2.8
      R05062 2-Propyn-1-ol + 2 Ferricytochrome c  2-Propynal + 2 Ferrocytochrome c + 2 H+
      R05198 Ethanol + 2 Ferricytochrome c  2 Ferrocytochrome c + Acetaldehyde + 2 H+
      R05285 2-Chloroethanol + 2 Ferricytochrome c  Chloroacetaldehyde + 2 Ferrocytochrome c + 2 H+
    1.1.2.9
      R11343 1-Butanol + Ferricytochrome c  Butanal + Ferrocytochrome c + H+
    1.1.2.10
      R01146 Methanol + 2 Ferricytochrome cL  Formaldehyde + 2 Ferrocytochrome cL + 2 H+
    1.1.2.11
      R13010 D-Glucoside + Ferricytochrome c  3-Dehydro-D-glucoside + Ferrocytochrome c
    1.1.2.-
      R06981 2-Hydroxyethanesulfonate + 2 Ferricytochrome c  Sulfoacetaldehyde + 2 Ferrocytochrome c + 2 H+
  1.1.3 With oxygen as acceptor
    1.1.3.2
      R11996 (S)-Lactate + Oxygen  Pyruvate + Hydrogen peroxide
    1.1.3.4
      R01522 beta-D-Glucose + Oxygen  D-Glucono-1,5-lactone + Hydrogen peroxide
    1.1.3.5
      R01522 beta-D-Glucose + Oxygen  D-Glucono-1,5-lactone + Hydrogen peroxide
    1.1.3.6
      R01459 Cholesterol + Oxygen  Cholest-4-en-3-one + Hydrogen peroxide
    1.1.3.7
      R01491 Aromatic primary alcohol + Oxygen  Aromatic aldehyde + Hydrogen peroxide
    1.1.3.8
      R00647 Ascorbate  L-xylo-Hexulonolactone
      R03184 L-Gulono-1,4-lactone + Oxygen  L-xylo-Hexulonolactone + Hydrogen peroxide
      R10053 L-Gulono-1,4-lactone + Oxygen  Ascorbate + Hydrogen peroxide
    1.1.3.9
      R01099 D-Galactose + Oxygen  D-galacto-Hexodialdose + Hydrogen peroxide
      R01098 D-Galactose + Oxygen + H2O  D-Galactonate + Hydrogen peroxide
    1.1.3.10
      R00302 D-Glucose + Oxygen  2-Dehydro-D-glucose + Hydrogen peroxide
    1.1.3.11
      R01695 L-Sorbose + Oxygen  5-Dehydro-D-fructose + Hydrogen peroxide
    1.1.3.12
      R01711 Pyridoxine + Oxygen  Pyridoxal + Hydrogen peroxide
    1.1.3.13
      R00637 Primary alcohol + Oxygen  Aldehyde + Hydrogen peroxide
      R00608 Methanol + Oxygen  Formaldehyde + Hydrogen peroxide
    1.1.3.14
      R00080 4 Catechol + 3 Oxygen  6 H2O + 2 Dibenzo[1,4]dioxin-2,3-dione
    1.1.3.15
      R01341 (S)-2-Hydroxyacid + Oxygen  2-Oxo acid + Hydrogen peroxide
      R00475 Glycolate + Oxygen  Glyoxylate + Hydrogen peroxide
    1.1.3.16
      R02373 Ecdysone + Oxygen  3-Dehydroecdysone + Hydrogen peroxide
    1.1.3.17
      R01022 Choline + Oxygen  Betaine aldehyde + Hydrogen peroxide
      R08211 Betaine aldehyde + Oxygen + H2O  Betaine + Hydrogen peroxide
      R08212 Choline + 2 Oxygen + H2O  Betaine + 2 Hydrogen peroxide
    1.1.3.18
      R02277 Secondary alcohol + Oxygen  Ketone + Hydrogen peroxide
    1.1.3.19
      R02673 (S)-4-Hydroxymandelate + Oxygen  4-Hydroxybenzaldehyde + Hydrogen peroxide + CO2
    1.1.3.20
      R00041 2 Long-chain alcohol + Oxygen  2 Long-chain aldehyde + 2 H2O
    1.1.3.21
      R00846 sn-Glycerol 3-phosphate + Oxygen  Glycerone phosphate + Hydrogen peroxide
    1.1.3.23
      R02132 Thiamine + 2 Oxygen + H2O  Thiamine acetic acid + 2 Hydrogen peroxide
      R00033 Thiamine + Oxygen  Hydrogen peroxide + Thiamine aldehyde
      R00072 Thiamine aldehyde + Oxygen + H2O  Hydrogen peroxide + Thiamine acetic acid
    1.1.3.27
      R07151 L-2-Hydroxyphytanate + Oxygen  2-Oxophytanate + Hydrogen peroxide
    1.1.3.28
      R00055 2 Inosine + Oxygen  2 5'-Oxoinosine + 2 H2O
      R05821 Inosine + Oxygen  9-Riburonosylhypoxanthine + H2O
      R05822 2 5'-Oxoinosine + Oxygen  2 9-Riburonosylhypoxanthine
    1.1.3.29
      R01203 N-Acetyl-D-glucosamine + Oxygen + H2O  N-Acetyl-D-glucosaminate + Hydrogen peroxide
      R12973 N-Acetyl-D-glucosamine + Oxygen  N-Acetyl-D-glucosamino-1,5-lactone + Hydrogen peroxide
      R12974 N-Acetyl-D-glucosamino-1,5-lactone + H2O  N-Acetyl-D-glucosaminate
      R12975 N-Acetyl-D-galactosamine + Oxygen + H2O  N-acetyl-D-galactosaminate + Hydrogen peroxide
      R12976 N-Acetyl-D-galactosamine + Oxygen  N-Acetyl-D-galactosamino-1,5-lactone + Hydrogen peroxide
      R12977 N-Acetyl-D-galactosamino-1,5-lactone + H2O  N-acetyl-D-galactosaminate
    1.1.3.30
      R03135 Polyvinyl alcohol + Oxygen  Oxidized polyvinyl alcohol + Hydrogen peroxide
    1.1.3.37
      R02715 D-Arabinono-1,4-lactone + Oxygen  Dehydro-D-arabinono-1,4-lactone + Hydrogen peroxide
    1.1.3.38
      R02877 Vanillyl alcohol + Oxygen  4-Hydroxy-3-methoxy-benzaldehyde + Hydrogen peroxide
    1.1.3.39
      R05695 Adenosine + 2 Oxygen + H2O  9-Riburonosyladenine + 2 Hydrogen peroxide
      R05696 Adenosine + Oxygen  5'-Dehydroadenosine + Hydrogen peroxide
      R05697 5'-Dehydroadenosine + Oxygen + H2O  9-Riburonosyladenine + Hydrogen peroxide
    1.1.3.40
      R05698 Mannitol + Oxygen  D-Mannose + Hydrogen peroxide
    1.1.3.41
      R11618 Alditol + Oxygen  Aldose + Hydrogen peroxide
      R07152 Xylitol + Oxygen  D-Xylose + Hydrogen peroxide
      R11620 D-Sorbitol + Oxygen  alpha-D-Glucose + Hydrogen peroxide
    1.1.3.42
      R09807 Prosolanapyrone II + Oxygen  Prosolanapyrone III + Hydrogen peroxide
    1.1.3.43
      R08896 Paromamine + Oxygen  6'-Dehydro-6'-oxoparomamine + Hydrogen peroxide
    1.1.3.44
      R08902 6'''-Deamino-6'''-hydroxyneomycin C + Oxygen  6'''-Deamino-6'''-oxoneomycin C + Hydrogen peroxide
    1.1.3.45
      R09334 Aclacinomycin N + Oxygen  Aclacinomycin A + Hydrogen peroxide
    1.1.3.46
      R06633 (S)-4-Hydroxymandelate + Oxygen  4-Hydroxyphenylglyoxylate + Hydrogen peroxide
    1.1.3.47
      R10853 5-Hydroxymethyl-2-furaldehyde + Oxygen  Furan-2,5-dicarbaldehyde + Hydrogen peroxide
      R10854 Furan-2,5-dicarbaldehyde + H2O  5-(Dihydroxymethyl)furan-2-carbaldehyde
      R10855 5-(Dihydroxymethyl)furan-2-carbaldehyde + Oxygen  5-Formyl-2-furoate + Hydrogen peroxide
      R10856 5-Formyl-2-furoate + H2O  5-(Dihydroxymethyl)furan-2-carboxylate
      R10857 5-(Dihydroxymethyl)furan-2-carboxylate + Oxygen  2,5-Furandicarboxylate + Hydrogen peroxide
      R10858 5-Hydroxymethyl-2-furaldehyde + 3 Oxygen + 2 H2O  2,5-Furandicarboxylate + 3 Hydrogen peroxide
    1.1.3.48
      R11394 3-Deoxy-D-manno-octulosonate + Oxygen  8-Dehydro-3-deoxy-D-manno-octulosonate + Hydrogen peroxide
    1.1.3.49
      R11380 Mandelonitrile + Oxygen  Benzoyl cyanide + Hydrogen peroxide
    1.1.3.50
      R13033 Carminate + Oxygen  3'-Dehydrocarminate + Hydrogen peroxide
    1.1.3.-
      R01962 D-Glucosamine + Oxygen + H2O  2-Amino-2-deoxy-D-gluconate + Hydrogen peroxide
      R04048 2-Dehydro-D-glucose + Oxygen  2-Dehydro-D-glucono-1,5-lactone + Hydrogen peroxide
      R10207 2'-Deamino-2'-hydroxyparomamine + Oxygen  2'-Deamino-2'-hydroxy-6'-dehydroparomamine + Hydrogen peroxide
      R11267 Kanamycin X + Oxygen  6'-Oxokanamycin X + Hydrogen peroxide
      R11268 Kanamycin C + Oxygen  6'-Oxokanamycin C + Hydrogen peroxide
      R11273 Lividamine + Oxygen  6'-Oxolividamine + Hydrogen peroxide
      R11284 6'''-Deamino-6'''-hydroxyparomomycin II + Oxygen  6'''-Deamino-6'''-oxoparomomycin II + Hydrogen peroxide
      R11381 (2E,6E)-Farnesol + Oxygen  2-trans,6-trans-Farnesal + Hydrogen peroxide
  1.1.5 With a quinone or similar compound as acceptor
    1.1.5.2
      R06620 D-Glucose + Ubiquinone  D-Glucono-1,5-lactone + Ubiquinol
    1.1.5.3
      R00849 sn-Glycerol 3-phosphate + Quinone  Glycerone phosphate + Hydroquinone
      R00848 sn-Glycerol 3-phosphate + FAD  Glycerone phosphate + FADH2
      R08657 sn-Glycerol 3-phosphate + Ubiquinone  Glycerone phosphate + Ubiquinol
    1.1.5.4
      R00361 (S)-Malate + Quinone  Oxaloacetate + Hydroquinone
      R00360 (S)-Malate + Oxygen  Oxaloacetate + Hydrogen peroxide
      R01257 (S)-Malate + FAD  Oxaloacetate + FADH2
    1.1.5.5
      R09479 Ethanol + Ubiquinone  Acetaldehyde + Ubiquinol
    1.1.5.7
      R09742 Cyclic alcohol + Quinone  Cyclic ketone + Hydroquinone
    1.1.5.8
      R09322 Quinate + Quinone  3-Dehydroquinate + Hydroquinone
      R01873 Quinate + PQQ  PQQH2 + 3-Dehydroquinate
      R02415 Shikimate + PQQ  3-Dehydroshikimate + PQQH2
    1.1.5.9
      R00305 D-Glucose + Quinone  D-Glucono-1,5-lactone + Hydroquinone
    1.1.5.10
      R10625 (R)-2-Hydroxyacid + Quinone  2-Oxo acid + Hydroquinone
    1.1.5.11
      R11344 1-Butanol + Quinone  Butanal + Hydroquinone
    1.1.5.12
      R11591 (R)-Lactate + Quinone  Pyruvate + Hydroquinone
    1.1.5.13
      R12217 (S)-2-Hydroxyglutarate + Quinone  2-Oxoglutarate + Hydroquinone
    1.1.5.14
      R00873 D-Fructose + Ubiquinone  5-Dehydro-D-fructose + Ubiquinol
  1.1.7 With an iron-sulfur protein as acceptor
    1.1.7.1
      R05316 4-Hydroxybenzoyl-CoA + Reduced ferredoxin  Benzoyl-CoA + Oxidized ferredoxin + H2O
  1.1.9 With a copper protein as acceptor
    1.1.9.1
      R09480 Primary alcohol + 2 Oxidized azurin  Aldehyde + 2 Reduced azurin + 2 H+
  1.1.98 With other, known, physiological acceptors
    1.1.98.2
      R09550 D-Glucose 6-phosphate + Coenzyme F420  D-Glucono-1,5-lactone 6-phosphate + Reduced coenzyme F420
    1.1.98.3
      R10112 trans,octacis-Decaprenylphospho-beta-D-ribofuranose + FAD  trans,octacis-Decaprenylphospho-beta-D-erythro-pentofuranosid-2-ulose + FADH2
    1.1.98.4
      R10572 Hydroquinone + Coenzyme F420  Quinone + Reduced coenzyme F420
    1.1.98.5
      R10574 Secondary alcohol + Coenzyme F420  Ketone + Reduced coenzyme F420
    1.1.98.6
      R11592 Ribonucleoside triphosphate + Formate  Deoxynucleoside triphosphate + CO2 + H2O
      R11633 GTP + Formate  dGTP + CO2 + H2O
      R11634 ATP + Formate  dATP + CO2 + H2O
      R11635 UTP + Formate  dUTP + CO2 + H2O
      R11636 CTP + Formate  dCTP + CO2 + H2O
    1.1.98.7
      R12569 [Sulfatase]-L-serine + S-Adenosyl-L-methionine  [Sulfatase]-3-oxo-L-alanine + 5'-Deoxyadenosine + L-Methionine
  1.1.99 With unknown physiological acceptors
    1.1.99.1
      R01025 Choline + Acceptor  Betaine aldehyde + Reduced acceptor
    1.1.99.2
      R00298 (S)-2-Hydroxyglutarate + Acceptor  2-Oxoglutarate + Reduced acceptor
      R03534 2-Hydroxyglutarate + FAD  2-Oxoglutarate + FADH2
    1.1.99.3
      R01742 D-Gluconic acid + Acceptor  2-Keto-D-gluconic acid + Reduced acceptor
      R01741 D-Gluconic acid + FAD  2-Keto-D-gluconic acid + FADH2
    1.1.99.4
      R07153 2-Keto-D-gluconic acid + Acceptor  2,5-Didehydro-D-gluconate + Reduced acceptor
    1.1.99.6
      R00297 (R)-Lactate + Acceptor  Pyruvate + Reduced acceptor
    1.1.99.7
      R01447 (S)-Lactate + Oxaloacetate  (S)-Malate + Pyruvate
    1.1.99.9
      R07154 Pyridoxine + Acceptor  Isopyridoxal + Reduced acceptor
      R01910 Pyridoxine + Oxygen  Isopyridoxal + Hydrogen peroxide
    1.1.99.12
      R01696 L-Sorbose + Acceptor  5-Dehydro-D-fructose + Reduced acceptor
    1.1.99.13
      R00808 Sucrose + Acceptor  3-Ketosucrose + Reduced acceptor
      R00807 Sucrose + FAD  3-Ketosucrose + FADH2
      R01680 Lactose + Acceptor  3-Ketolactose + Reduced acceptor
      R06219 Lactose + Acceptor  3-Ketolactose + Reduced acceptor
      R06233 Sucrose + FAD  3-Ketosucrose + FADH2
    1.1.99.14
      R00476 Glycolate + Acceptor  Glyoxylate + Reduced acceptor
    1.1.99.18
      R01443 Cellobiose + Acceptor  Cellobiono-1,5-lactone + Reduced acceptor
      R06246 Cellobiose + Acceptor  G10590 + Reduced acceptor
      R01442 Cellobiose + Oxygen  Cellobiono-1,5-lactone + Hydrogen peroxide
      R02365 Cellobiose + Quinone  Cellobiono-1,5-lactone + Hydroquinone
      R06244 Cellobiose + Oxygen  G10590 + Hydrogen peroxide
      R06247 Cellobiose + Quinone  G10590 + Hydroquinone
    1.1.99.20
      R00639 Primary alcohol + Acceptor  Aldehyde + Reduced acceptor
    1.1.99.21
      R01697 D-Sorbitol + Acceptor  L-Sorbose + Reduced acceptor
      R02925 D-Sorbitol + FAD  FADH2 + L-Sorbose
    1.1.99.22
      R01045 Glycerol + Acceptor  Glycerone + Reduced acceptor
    1.1.99.24
      R03225 (S)-3-Hydroxybutanoate + 2-Oxoglutarate  Acetoacetate + (R)-2-Hydroxyglutarate
    1.1.99.26
      R03212 3-Hydroxycyclohexanone + Acceptor  Cyclohexane-1,3-dione + Reduced acceptor
    1.1.99.27
      R03156 (R)-Pantolactone + Acceptor  Dihydro-4,4-dimethyl-2,3-furandione + Reduced acceptor
    1.1.99.28
      R00874 D-Fructose + D-Glucose  D-Glucono-1,5-lactone + D-Sorbitol
    1.1.99.29
      R07347 Pyranose + Acceptor  2-Dehydropyranose + Reduced acceptor
      R07348 Pyranoside + Acceptor  3-Dehydropyranoside + Reduced acceptor
    1.1.99.30
      R07155 (R)-2-Hydroxyacid + Acceptor  2-Oxo acid + Reduced acceptor
    1.1.99.31
      R03793 (S)-Mandelate + Acceptor  alpha-Oxo-benzeneacetic acid + Reduced acceptor
      R04160 (S)-4-Hydroxymandelate + Acceptor  4-Hydroxyphenylglyoxylate + Reduced acceptor
      R07664 (S)-Mandelate + FMN  alpha-Oxo-benzeneacetic acid + Reduced FMN
    1.1.99.32
      R09551 L-Sorbose + Acceptor  L-Sorbosone + Reduced acceptor
    1.1.99.35
      R10411 D-Glucose + Acceptor  D-Glucono-1,5-lactone + Reduced acceptor
    1.1.99.36
      R09552 Ethanol + N,N-Dimethyl-4-nitrosoaniline  Acetaldehyde + 4-(Hydroxylamino)-N,N-dimethylaniline
    1.1.99.37
      R09553 Methanol + N,N-Dimethyl-4-nitrosoaniline  Formaldehyde + 4-(Hydroxylamino)-N,N-dimethylaniline
    1.1.99.38
      R08893 2-Deoxy-scyllo-inosamine + S-Adenosyl-L-methionine  3-Amino-2,3-dideoxy-scyllo-inosose + L-Methionine + 5'-Deoxyadenosine
    1.1.99.39
      R10575 (R)-2-Hydroxyglutarate + Acceptor  2-Oxoglutarate + Reduced acceptor
    1.1.99.40
      R11593 Pyruvate + (R)-2-Hydroxyglutarate  (R)-Lactate + 2-Oxoglutarate
    1.1.99.41
      R11777 16-Methoxy-2,3-dihydro-3-hydroxytabersonine + Acceptor  (3R)-3-Hydroxy-16-methoxy-1,2-didehydro-2,3-dihydrotabersonine + Reduced acceptor
      R11802 (3R)-3-Hydroxy-2,3-dihydrotabersonine + Acceptor  (3R)-3-Hydroxy-1,2-didehydro-2,3-dihydrotabersonine + Reduced acceptor
    1.1.99.42
      R02993 4-Pyridoxate + Acceptor  2-Methyl-3-hydroxy-5-formylpyridine-4-carboxylate + Reduced acceptor
    1.1.99.-
      R04249 2-Aminoethylphosphonate  (2-Amino-1-hydroxyethyl)phosphonate
  1.1.- Acting on the CH-OH group of donors
    1.1.-.-
      R05583 2,6-Dihydroxycyclohexane-1-carbonyl-CoA + Acceptor  2-Hydroxy-6-oxocyclohexane-1-carbonyl-CoA + Reduced acceptor
      R06370 2-Hydroxy-4-isopropenylcyclohexane-1-carboxyl-CoA + Acceptor  4-Isopropenyl-2-oxy-cyclohexanecarboxyl-CoA + Reduced acceptor
      R06402 Myrtenol + Oxygen + Acceptor  Myrtenal + 2 H2O + Reduced acceptor
      R06405 Pinocarveol  Pinocarvone + H+
      R06413 3-Hydroxy-2,6-dimethyl-5-methylene-heptanoyl-CoA + NAD+  2,6-Dimethyl-5-methylene-3-oxo-heptanoyl-CoA + NADH + H+
      R06853 Benzene-1,2,4-triol  2-Hydroxy-1,4-benzoquinone
      R06854 2-Hydroxy-1,4-benzoquinone  p-Benzoquinone + H2O
      R06907 Naphthyl-2-hydroxymethyl-succinyl CoA  Naphthyl-2-oxomethyl-succinyl-CoA + 2 H+
      R06920 cis-1,2-Dihydroxy-1,2-dihydro-8-carboxynaphthalene  1,2-Dihydroxy-8-carboxynaphthalene
      R07688 Anthracene-9,10-dihydrodiol  9,10-Dihydroxyanthracene + 2 H+
      R09103 Bis(4-hydroxyphenyl)methanol  4,4'-Dihydroxybenzophenone
      R09149 Trichloroethanol  Chloral
      R09150 Chloral  Trichloroacetate
      R09448 16-Hydroxypalmitate  16-Oxopalmitate
      R09455 18-Hydroxyoleate  18-Oxooleate
      R09456 22-Hydroxydocosanoate  22-Oxodocosanoate
      R13036 (R)-2-Hydroxyglutarate  2-Oxoglutarate
      R13475 3-[(3aS,4S,7aS)-7a-Methyl-1,5-dioxo-octahydro-1H-inden-4-yl]propanoyl-CoA  3-[(3aS,4S,5R,7aS)-5-Hydroxy-7a-methyl-1-oxooctahydro-1H-inden-4-yl]propanoyl-CoA
      R13478 3-[(3aS,4S,5R,7aS)-5-Hydroxy-7a-methyl-1-oxooctahydro-1H-inden-4-yl]-3-hydroxypropanoyl-CoA  3-[(3aS,4S,5R,7aS)-5-Hydroxy-7a-methyl-1-oxooctahydro-1H-inden-4-yl]-3-oxopropanoyl-CoA
1.2 Acting on the aldehyde or oxo group of donors
  1.2.1 With NAD+ or NADP+ as acceptor
    1.2.1.3
      R00538 Aldehyde + NAD+ + H2O  Carboxylate + NADH + H+
      R00264 2,5-Dioxopentanoate + NADP+ + H2O  2-Oxoglutarate + NADPH + H+
      R00631 Aldehyde + NAD+ + H2O  Fatty acid + NADH + H+
      R00710 Acetaldehyde + NAD+ + H2O  Acetate + NADH + H+
      R00904 3-Aminopropanal + NAD+ + H2O  beta-Alanine + NADH + H+
      R01752 D-Glyceraldehyde + NAD+ + H2O  D-Glycerate + NADH + H+
      R01986 4-Aminobutyraldehyde + NADP+ + H2O  4-Aminobutanoate + NADPH + H+
      R02549 4-Aminobutyraldehyde + NAD+ + H2O  4-Aminobutanoate + NADH + H+
      R02678 Indole-3-acetaldehyde + NAD+ + H2O  Indole-3-acetate + NADH + H+
      R02940 2-Propynal + NAD+ + H2O  Propynoate + NADH + H+
      R02957 D-Glucuronolactone + NAD+ + 2 H2O  D-Glucarate + NADH + H+
      R03283 4-Trimethylammoniobutanal + NAD+ + H2O  4-Trimethylammoniobutanoate + NADH + H+
      R03869 (S)-Methylmalonate semialdehyde + NAD+ + H2O  Methylmalonate + NADH + H+
      R04065 Imidazole-4-acetaldehyde + NAD+ + H2O  Imidazole-4-acetate + NADH + H+
      R04506 3alpha,7alpha-Dihydroxy-5beta-cholestan-26-al + NAD+ + H2O  3alpha,7alpha-Dihydroxy-5beta-cholestanate + NADH + H+
      R04903 5-Hydroxyindoleacetaldehyde + NAD+ + H2O  5-Hydroxyindoleacetate + H+ + NADH
      R05050 N4-Acetylaminobutanal + NAD+ + H2O  4-Acetamidobutanoate + NADH + H+
      R05237 trans-3-Chloroallyl aldehyde + H2O  trans-3-Chloroacrylic acid + 2 H+
      R05238 cis-3-Chloroallyl aldehyde + H2O  cis-3-Chloroacrylic acid + 2 H+
      R05286 Chloroacetaldehyde + NAD+ + H2O  Chloroacetic acid + NADH + H+
      R06366 Perillyl aldehyde + H2O + NAD+  Perillic acid + NADH + H+
      R08146 2-trans,6-trans-Farnesal + NAD+ + H2O  Farnesoic acid + NADH + H+
    1.2.1.4
      R00634 Aldehyde + NADP+ + H2O  Carboxylate + NADPH + H+
      R00711 Acetaldehyde + NADP+ + H2O  Acetate + NADPH + H+
      R05099 Adipate semialdehyde + NADP+ + H2O  Adipate + NADPH + H+
    1.2.1.5
      R00538 Aldehyde + NAD+ + H2O  Carboxylate + NADH + H+
      R00634 Aldehyde + NADP+ + H2O  Carboxylate + NADPH + H+
      R00631 Aldehyde + NAD+ + H2O  Fatty acid + NADH + H+
      R00710 Acetaldehyde + NAD+ + H2O  Acetate + NADH + H+
      R00711 Acetaldehyde + NADP+ + H2O  Acetate + NADPH + H+
      R00904 3-Aminopropanal + NAD+ + H2O  beta-Alanine + NADH + H+
      R02536 Phenylacetaldehyde + NAD+ + H2O  Phenylacetic acid + NADH + H+
      R02537 Phenylacetaldehyde + NADP+ + H2O  Phenylacetic acid + NADPH + H+
      R02695 4-Hydroxyphenylacetaldehyde + NAD+ + H2O  4-Hydroxyphenylacetate + NADH + H+
      R02697 4-Hydroxyphenylacetaldehyde + NADP+ + H2O  4-Hydroxyphenylacetate + NADPH + H+
      R03300 3,4-Dihydroxyphenylacetaldehyde + NAD+ + H2O  3,4-Dihydroxyphenylacetate + NADH + H+
      R03302 3,4-Dihydroxyphenylacetaldehyde + NADP+ + H2O  3,4-Dihydroxyphenylacetate + NADPH + H+
      R04882 3,4-Dihydroxymandelaldehyde + NAD+ + H2O  3,4-Dihydroxymandelate + NADH + H+
      R04883 3,4-Dihydroxymandelaldehyde + NADP+ + H2O  3,4-Dihydroxymandelate + NADPH + H+
      R04888 3-Methoxy-4-hydroxyphenylacetaldehyde + NAD+ + H2O  Homovanillate + NADH + H+
      R04889 3-Methoxy-4-hydroxyphenylacetaldehyde + NADP+ + H2O  Homovanillate + NADPH + H+
      R04891 3-Methoxy-4-hydroxyphenylglycolaldehyde + NAD+ + H2O  3-Methoxy-4-hydroxymandelate + NADH + H+
      R04892 3-Methoxy-4-hydroxyphenylglycolaldehyde + NADP+ + H2O  3-Methoxy-4-hydroxymandelate + NADPH + H+
      R04996 Methylimidazole acetaldehyde + NAD+ + H2O  Methylimidazoleacetic acid + NADH + H+
      R07104 Chloral hydrate + NAD+  Trichloroacetate + NADH + H+
      R08282 Aldophosphamide + NAD+ + H2O  Carboxyphosphamide + NADH + H+
      R08283 Aldophosphamide + NADP+ + H2O  Carboxyphosphamide + NADPH + H+
      R08307 3-Carbamoyl-2-phenylpropionaldehyde + NAD+ + H2O  3-Carbamoyl-2-phenylpropionic acid + NADH + H+
    1.2.1.7
      R01420 Benzaldehyde + NADP+ + H2O  Benzoate + NADPH + H+
      R01294 4-Hydroxybenzaldehyde + NADP+ + H2O  4-Hydroxybenzoate + NADPH + H+
      R05289 p-Tolualdehyde + NADP+ + H2O  Toluate + NADPH + H+
      R05663 2-Methylbenzaldehyde + NADP+ + H2O  o-Toluate + NADPH + H+
      R05664 3-Methylbenzaldehyde + NADP+ + H2O  m-Methylbenzoate + NADPH + H+
      R07666 3-Hydroxybenzaldehyde + NADP+ + H2O  3-Hydroxybenzoate + NADPH + H+
    1.2.1.8
      R02565 Betaine aldehyde + NAD+ + H2O  Betaine + NADH + 2 H+
      R02566 Betaine aldehyde + NADP+ + H2O  Betaine + NADPH + 2 H+
    1.2.1.9
      R01058 D-Glyceraldehyde 3-phosphate + NADP+ + H2O  3-Phospho-D-glycerate + NADPH + H+
    1.2.1.10
      R00228 Acetaldehyde + CoA + NAD+  Acetyl-CoA + NADH + H+
      R01172 Butanal + CoA + NAD+  Butanoyl-CoA + NADH + H+
    1.2.1.11
      R02291 L-Aspartate 4-semialdehyde + Orthophosphate + NADP+  4-Phospho-L-aspartate + NADPH + H+
    1.2.1.12
      R01061 D-Glyceraldehyde 3-phosphate + Orthophosphate + NAD+  3-Phospho-D-glyceroyl phosphate + NADH + H+
    1.2.1.13
      R01063 D-Glyceraldehyde 3-phosphate + Orthophosphate + NADP+  3-Phospho-D-glyceroyl phosphate + NADPH + H+
    1.2.1.15
      R01604 3-Oxopropanoate + NAD+ + H2O  Malonate + NADH + H+
      R01607 3-Oxopropanoate + NADP+ + H2O  Malonate + NADPH + H+
    1.2.1.16
      R00713 Succinate semialdehyde + NAD+ + H2O  Succinate + NADH + H+
      R00714 Succinate semialdehyde + NADP+ + H2O  Succinate + NADPH + H+
    1.2.1.17
      R00468 Glyoxylate + CoA + NADP+  Oxalyl-CoA + NADPH + H+
    1.2.1.18
      R00705 3-Oxopropanoate + CoA + NAD+  Acetyl-CoA + CO2 + NADH + H+
      R00706 3-Oxopropanoate + CoA + NADP+  Acetyl-CoA + CO2 + NADPH + H+
    1.2.1.19
      R02549 4-Aminobutyraldehyde + NAD+ + H2O  4-Aminobutanoate + NADH + H+
      R00904 3-Aminopropanal + NAD+ + H2O  beta-Alanine + NADH + H+
      R12215 5-Aminopentanal + NAD+ + H2O  5-Aminopentanoate + NADH + H+
    1.2.1.20
      R02401 5-Oxopentanoate + NAD+ + H2O  Glutarate + NADH + H+
    1.2.1.21
      R01333 Glycolaldehyde + NAD+ + H2O  Glycolate + NADH + H+
    1.2.1.22
      R01446 (S)-Lactaldehyde + NAD+ + H2O  (S)-Lactate + NADH + H+
      R00203 Methylglyoxal + NAD+ + H2O  Pyruvate + NADH + H+
    1.2.1.23
      R01337 2-Oxoaldehyde + NAD+ + H2O  2-Oxo acid + NADH + H+
      R00203 Methylglyoxal + NAD+ + H2O  Pyruvate + NADH + H+
      R01735 (R)-Lactaldehyde + NAD+ + H2O  (R)-Lactate + NADH + H+
    1.2.1.24
      R00713 Succinate semialdehyde + NAD+ + H2O  Succinate + NADH + H+
    1.2.1.25
      R01210 3-Methyl-2-oxobutanoic acid + CoA + NAD+  2-Methylpropanoyl-CoA + CO2 + NADH + H+
      R01651 4-Methyl-2-oxopentanoate + CoA + NAD+  3-Methylbutanoyl-CoA + CO2 + NADH + H+
      R03171 (S)-3-Methyl-2-oxopentanoic acid + CoA + NAD+  (S)-2-Methylbutanoyl-CoA + CO2 + NADH + H+
    1.2.1.26
      R00264 2,5-Dioxopentanoate + NADP+ + H2O  2-Oxoglutarate + NADPH + H+
    1.2.1.27
      R00922 2-Methyl-3-oxopropanoate + CoA + NAD+  Propanoyl-CoA + CO2 + NADH + H+
      R00705 3-Oxopropanoate + CoA + NAD+  Acetyl-CoA + CO2 + NADH + H+
      R00935 (S)-Methylmalonate semialdehyde + CoA + NAD+  Propanoyl-CoA + CO2 + NADH + H+
    1.2.1.28
      R01419 Benzaldehyde + NAD+ + H2O  Benzoate + NADH + H+
      R01293 4-Hydroxybenzaldehyde + NAD+ + H2O  4-Hydroxybenzoate + NADH + H+
      R05289 p-Tolualdehyde + NADP+ + H2O  Toluate + NADPH + H+
      R05663 2-Methylbenzaldehyde + NADP+ + H2O  o-Toluate + NADPH + H+
      R05664 3-Methylbenzaldehyde + NADP+ + H2O  m-Methylbenzoate + NADPH + H+
      R07667 3-Hydroxybenzaldehyde + NAD+ + H2O  3-Hydroxybenzoate + NADH + H+
    1.2.1.29
      R01486 Aromatic aldehyde + NAD+ + H2O  Aromatic acid + NADH + H+
      R02655 Gentisate aldehyde + NAD+ + H2O  2,5-Dihydroxybenzoate + NADH + H+
      R02695 4-Hydroxyphenylacetaldehyde + NAD+ + H2O  4-Hydroxyphenylacetate + NADH + H+
      R03300 3,4-Dihydroxyphenylacetaldehyde + NAD+ + H2O  3,4-Dihydroxyphenylacetate + NADH + H+
      R05235 4-Isopropylbenzaldehyde + NAD+ + H2O  p-Cumate + NADH + H+
    1.2.1.30
      R01490 Aromatic aldehyde + AMP + Diphosphate + NADP+  Aromatic acid + NADPH + ATP + H+
    1.2.1.31
      R02317 (S)-2,3,4,5-Tetrahydropyridine-2-carboxylate + H2O  L-2-Aminoadipate 6-semialdehyde
      R03102 L-2-Aminoadipate 6-semialdehyde + NAD+ + H2O  L-2-Aminoadipate + NADH + H+
      R03103 L-2-Aminoadipate 6-semialdehyde + NADP+ + H2O  L-2-Aminoadipate + NADPH + H+
      R11231 (S)-2,3,4,5-Tetrahydropyridine-2-carboxylate + NAD+ + 2 H2O  L-2-Aminoadipate + NADH + H+
      R11232 (S)-2,3,4,5-Tetrahydropyridine-2-carboxylate + NADP+ + 2 H2O  L-2-Aminoadipate + NADPH + H+
    1.2.1.32
      R03889 2-Aminomuconate semialdehyde + NAD+ + H2O  2-Aminomuconate + H+ + NADH
    1.2.1.33
      R03198 (R)-4-Dehydropantoate + NAD+ + H2O  (R)-3,3-Dimethylmalate + NADH + H+
    1.2.1.36
      R02123 Retinal + NAD+ + H2O  Retinoate + NADH + H+
      R08385 9-cis-Retinal + NAD+ + H2O  9-cis-Retinoic acid + NADH + H+
    1.2.1.38
      R03443 N-Acetyl-L-glutamate 5-semialdehyde + Orthophosphate + NADP+  N-Acetyl-L-glutamate 5-phosphate + NADPH + H+
    1.2.1.39
      R02536 Phenylacetaldehyde + NAD+ + H2O  Phenylacetic acid + NADH + H+
      R02695 4-Hydroxyphenylacetaldehyde + NAD+ + H2O  4-Hydroxyphenylacetate + NADH + H+
      R03300 3,4-Dihydroxyphenylacetaldehyde + NAD+ + H2O  3,4-Dihydroxyphenylacetate + NADH + H+
    1.2.1.41
      R03313 L-Glutamate 5-semialdehyde + Orthophosphate + NADP+  L-Glutamyl 5-phosphate + NADPH + H+
    1.2.1.42
      R01277 Hexadecanal + CoA + NAD+  Palmitoyl-CoA + NADH + H+
    1.2.1.44
      R02506 Cinnamaldehyde + CoA + NADP+  Cinnamoyl-CoA + NADPH + H+
      R01615 4-Hydroxycinnamyl aldehyde + CoA + NADP+  p-Coumaroyl-CoA + NADPH + H+
      R01941 Caffeic aldehyde + CoA + NADP+  Caffeoyl-CoA + NADPH + H+
      R02193 Coniferyl aldehyde + CoA + NADP+  Feruloyl-CoA + NADPH + H+
      R02220 Sinapoyl aldehyde + CoA + NADP+  Sinapoyl-CoA + NADPH + H+
      R06569 5-Hydroxyferuloyl-CoA + NADPH + H+  5-Hydroxyconiferaldehyde + CoA + NADP+
    1.2.1.46
      R00604 Formaldehyde + NAD+ + H2O  Formate + NADH + H+
    1.2.1.47
      R03283 4-Trimethylammoniobutanal + NAD+ + H2O  4-Trimethylammoniobutanoate + NADH + H+
    1.2.1.48
      R02039 Long-chain aldehyde + NAD+ + H2O  Long-chain carboxylate + NADH + H+
      R01704 Hexadecanal + NAD+ + H2O  Hexadecanoic acid + NADH + H+
    1.2.1.49
      R01338 2-Oxoaldehyde + NADP+ + H2O  2-Oxo acid + NADPH + H+
      R00205 Methylglyoxal + NADP+ + H2O  Pyruvate + NADPH + H+

The hierarchy described above: Enzymatic Reactions
KEGG BRITE hierarchy br08201
